A compound

Properties:
Formula: C46H78N2O15
Exact mass: 898.5402
Mol weight: 899.11

Classification:
Lipids > PK  Polyketides > PK04 Macrolides and lactone polyketides

Name of this compound: Spiramycin III
KEGG compound C18844

Cross-references:
CAS: 24916-52-7
PubChem: 124489518
ChEBI: 82005
